Curated chemical-gene interactions, Comparative Toxicogenomics Database (part 76 of 110)
Organism: Homo sapiens

- [NOG protein co-treated with Panobinostat co-treated with the compound co-treated with 4-(5-benzo(1,3)dioxol-5-yl-4-pyridin-2-yl-1H-imidazol-2-yl)benzamide] results in increased expression of SPSB4 mRNA (PMID 27188386)
- [NOG protein co-treated with Panobinostat co-treated with the compound co-treated with 4-(5-benzo(1,3)dioxol-5-yl-4-pyridin-2-yl-1H-imidazol-2-yl)benzamide] results in increased expression of SQOR mRNA (PMID 27188386)
- [NOG protein co-treated with Panobinostat co-treated with the compound co-treated with 4-(5-benzo(1,3)dioxol-5-yl-4-pyridin-2-yl-1H-imidazol-2-yl)benzamide] results in increased expression of SST mRNA (PMID 27188386)
- [NOG protein co-treated with Panobinostat co-treated with the compound co-treated with 4-(5-benzo(1,3)dioxol-5-yl-4-pyridin-2-yl-1H-imidazol-2-yl)benzamide] results in increased expression of ST14 mRNA (PMID 27188386)
- [NOG protein co-treated with Panobinostat co-treated with the compound co-treated with 4-(5-benzo(1,3)dioxol-5-yl-4-pyridin-2-yl-1H-imidazol-2-yl)benzamide] results in increased expression of ST3GAL1 mRNA (PMID 27188386)
- [NOG protein co-treated with Panobinostat co-treated with the compound co-treated with 4-(5-benzo(1,3)dioxol-5-yl-4-pyridin-2-yl-1H-imidazol-2-yl)benzamide] results in increased expression of ST6GALNAC2 mRNA (PMID 27188386)
- [NOG protein co-treated with Panobinostat co-treated with the compound co-treated with 4-(5-benzo(1,3)dioxol-5-yl-4-pyridin-2-yl-1H-imidazol-2-yl)benzamide] results in increased expression of STAM2 mRNA (PMID 27188386)
- [NOG protein co-treated with Panobinostat co-treated with the compound co-treated with 4-(5-benzo(1,3)dioxol-5-yl-4-pyridin-2-yl-1H-imidazol-2-yl)benzamide] results in increased expression of STAT6 mRNA (PMID 27188386)
- [NOG protein co-treated with Panobinostat co-treated with the compound co-treated with 4-(5-benzo(1,3)dioxol-5-yl-4-pyridin-2-yl-1H-imidazol-2-yl)benzamide] results in increased expression of STC1 mRNA (PMID 27188386)
- [NOG protein co-treated with Panobinostat co-treated with the compound co-treated with 4-(5-benzo(1,3)dioxol-5-yl-4-pyridin-2-yl-1H-imidazol-2-yl)benzamide] results in increased expression of STEAP1 mRNA (PMID 27188386)
- [NOG protein co-treated with Panobinostat co-treated with the compound co-treated with 4-(5-benzo(1,3)dioxol-5-yl-4-pyridin-2-yl-1H-imidazol-2-yl)benzamide] results in increased expression of STEAP3 mRNA (PMID 27188386)
- [NOG protein co-treated with Panobinostat co-treated with the compound co-treated with 4-(5-benzo(1,3)dioxol-5-yl-4-pyridin-2-yl-1H-imidazol-2-yl)benzamide] results in increased expression of STMN2 mRNA (PMID 27188386)
- [NOG protein co-treated with Panobinostat co-treated with the compound co-treated with 4-(5-benzo(1,3)dioxol-5-yl-4-pyridin-2-yl-1H-imidazol-2-yl)benzamide] results in increased expression of STOM mRNA (PMID 27188386)
- [NOG protein co-treated with Panobinostat co-treated with the compound co-treated with 4-(5-benzo(1,3)dioxol-5-yl-4-pyridin-2-yl-1H-imidazol-2-yl)benzamide] results in increased expression of STRA6 mRNA (PMID 27188386)
- [NOG protein co-treated with Panobinostat co-treated with the compound co-treated with 4-(5-benzo(1,3)dioxol-5-yl-4-pyridin-2-yl-1H-imidazol-2-yl)benzamide] results in increased expression of STYK1 mRNA (PMID 27188386)
- [NOG protein co-treated with Panobinostat co-treated with the compound co-treated with 4-(5-benzo(1,3)dioxol-5-yl-4-pyridin-2-yl-1H-imidazol-2-yl)benzamide] results in increased expression of SULT1A1 mRNA (PMID 27188386)
- [NOG protein co-treated with Panobinostat co-treated with the compound co-treated with 4-(5-benzo(1,3)dioxol-5-yl-4-pyridin-2-yl-1H-imidazol-2-yl)benzamide] results in increased expression of SULT1A2 mRNA (PMID 27188386)
- [NOG protein co-treated with Panobinostat co-treated with the compound co-treated with 4-(5-benzo(1,3)dioxol-5-yl-4-pyridin-2-yl-1H-imidazol-2-yl)benzamide] results in increased expression of SULT1C2 mRNA (PMID 27188386)
- [NOG protein co-treated with Panobinostat co-treated with the compound co-treated with 4-(5-benzo(1,3)dioxol-5-yl-4-pyridin-2-yl-1H-imidazol-2-yl)benzamide] results in increased expression of SUSD2 mRNA (PMID 27188386)
- [NOG protein co-treated with Panobinostat co-treated with the compound co-treated with 4-(5-benzo(1,3)dioxol-5-yl-4-pyridin-2-yl-1H-imidazol-2-yl)benzamide] results in increased expression of SUSD3 mRNA (PMID 27188386)
- [NOG protein co-treated with Panobinostat co-treated with the compound co-treated with 4-(5-benzo(1,3)dioxol-5-yl-4-pyridin-2-yl-1H-imidazol-2-yl)benzamide] results in increased expression of SV2C mRNA (PMID 27188386)
- [NOG protein co-treated with Panobinostat co-treated with the compound co-treated with 4-(5-benzo(1,3)dioxol-5-yl-4-pyridin-2-yl-1H-imidazol-2-yl)benzamide] results in increased expression of SYK mRNA (PMID 27188386)
- [NOG protein co-treated with Panobinostat co-treated with the compound co-treated with 4-(5-benzo(1,3)dioxol-5-yl-4-pyridin-2-yl-1H-imidazol-2-yl)benzamide] results in increased expression of SYNE1 mRNA (PMID 27188386)
- [NOG protein co-treated with Panobinostat co-treated with the compound co-treated with 4-(5-benzo(1,3)dioxol-5-yl-4-pyridin-2-yl-1H-imidazol-2-yl)benzamide] results in increased expression of SYNE3 mRNA (PMID 27188386)
- [NOG protein co-treated with Panobinostat co-treated with the compound co-treated with 4-(5-benzo(1,3)dioxol-5-yl-4-pyridin-2-yl-1H-imidazol-2-yl)benzamide] results in increased expression of SYNGR1 mRNA (PMID 27188386)
- [NOG protein co-treated with Panobinostat co-treated with the compound co-treated with 4-(5-benzo(1,3)dioxol-5-yl-4-pyridin-2-yl-1H-imidazol-2-yl)benzamide] results in increased expression of SYNPR mRNA (PMID 27188386)
- [NOG protein co-treated with Panobinostat co-treated with the compound co-treated with 4-(5-benzo(1,3)dioxol-5-yl-4-pyridin-2-yl-1H-imidazol-2-yl)benzamide] results in increased expression of SYT4 mRNA (PMID 27188386)
- [NOG protein co-treated with Panobinostat co-treated with the compound co-treated with 4-(5-benzo(1,3)dioxol-5-yl-4-pyridin-2-yl-1H-imidazol-2-yl)benzamide] results in increased expression of SYT7 mRNA (PMID 27188386)
- [NOG protein co-treated with Panobinostat co-treated with the compound co-treated with 4-(5-benzo(1,3)dioxol-5-yl-4-pyridin-2-yl-1H-imidazol-2-yl)benzamide] results in increased expression of SYTL4 mRNA (PMID 27188386)
- [NOG protein co-treated with Panobinostat co-treated with the compound co-treated with 4-(5-benzo(1,3)dioxol-5-yl-4-pyridin-2-yl-1H-imidazol-2-yl)benzamide] results in increased expression of TACC1 mRNA (PMID 27188386)
- [NOG protein co-treated with Panobinostat co-treated with the compound co-treated with 4-(5-benzo(1,3)dioxol-5-yl-4-pyridin-2-yl-1H-imidazol-2-yl)benzamide] results in increased expression of TACSTD2 mRNA (PMID 27188386)
- [NOG protein co-treated with Panobinostat co-treated with the compound co-treated with 4-(5-benzo(1,3)dioxol-5-yl-4-pyridin-2-yl-1H-imidazol-2-yl)benzamide] results in increased expression of TAGLN2 mRNA (PMID 27188386)
- [NOG protein co-treated with Panobinostat co-treated with the compound co-treated with 4-(5-benzo(1,3)dioxol-5-yl-4-pyridin-2-yl-1H-imidazol-2-yl)benzamide] results in increased expression of TANC1 mRNA (PMID 27188386)
- [NOG protein co-treated with Panobinostat co-treated with the compound co-treated with 4-(5-benzo(1,3)dioxol-5-yl-4-pyridin-2-yl-1H-imidazol-2-yl)benzamide] results in increased expression of TARS1 mRNA (PMID 27188386)
- [NOG protein co-treated with Panobinostat co-treated with the compound co-treated with 4-(5-benzo(1,3)dioxol-5-yl-4-pyridin-2-yl-1H-imidazol-2-yl)benzamide] results in increased expression of TC2N mRNA (PMID 27188386)
- [NOG protein co-treated with Panobinostat co-treated with the compound co-treated with 4-(5-benzo(1,3)dioxol-5-yl-4-pyridin-2-yl-1H-imidazol-2-yl)benzamide] results in increased expression of TDRP mRNA (PMID 27188386)
- [NOG protein co-treated with Panobinostat co-treated with the compound co-treated with 4-(5-benzo(1,3)dioxol-5-yl-4-pyridin-2-yl-1H-imidazol-2-yl)benzamide] results in increased expression of TENM2 mRNA (PMID 27188386)
- [NOG protein co-treated with Panobinostat co-treated with the compound co-treated with 4-(5-benzo(1,3)dioxol-5-yl-4-pyridin-2-yl-1H-imidazol-2-yl)benzamide] results in increased expression of TENT5B mRNA (PMID 27188386)
- [NOG protein co-treated with Panobinostat co-treated with the compound co-treated with 4-(5-benzo(1,3)dioxol-5-yl-4-pyridin-2-yl-1H-imidazol-2-yl)benzamide] results in increased expression of TES mRNA (PMID 27188386)
- [NOG protein co-treated with Panobinostat co-treated with the compound co-treated with 4-(5-benzo(1,3)dioxol-5-yl-4-pyridin-2-yl-1H-imidazol-2-yl)benzamide] results in increased expression of TFAP2A mRNA (PMID 27188386)
- [NOG protein co-treated with Panobinostat co-treated with the compound co-treated with 4-(5-benzo(1,3)dioxol-5-yl-4-pyridin-2-yl-1H-imidazol-2-yl)benzamide] results in increased expression of TFAP2B mRNA (PMID 27188386)
- [NOG protein co-treated with Panobinostat co-treated with the compound co-treated with 4-(5-benzo(1,3)dioxol-5-yl-4-pyridin-2-yl-1H-imidazol-2-yl)benzamide] results in increased expression of TFAP2C mRNA (PMID 27188386)
- [NOG protein co-treated with Panobinostat co-treated with the compound co-treated with 4-(5-benzo(1,3)dioxol-5-yl-4-pyridin-2-yl-1H-imidazol-2-yl)benzamide] results in increased expression of TFCP2L1 mRNA (PMID 27188386)
- [NOG protein co-treated with Panobinostat co-treated with the compound co-treated with 4-(5-benzo(1,3)dioxol-5-yl-4-pyridin-2-yl-1H-imidazol-2-yl)benzamide] results in increased expression of TFPI2 mRNA (PMID 27188386)
- [NOG protein co-treated with Panobinostat co-treated with the compound co-treated with 4-(5-benzo(1,3)dioxol-5-yl-4-pyridin-2-yl-1H-imidazol-2-yl)benzamide] results in increased expression of TFPI mRNA (PMID 27188386)
- [NOG protein co-treated with Panobinostat co-treated with the compound co-treated with 4-(5-benzo(1,3)dioxol-5-yl-4-pyridin-2-yl-1H-imidazol-2-yl)benzamide] results in increased expression of TGFB1I1 mRNA (PMID 27188386)
- [NOG protein co-treated with Panobinostat co-treated with the compound co-treated with 4-(5-benzo(1,3)dioxol-5-yl-4-pyridin-2-yl-1H-imidazol-2-yl)benzamide] results in increased expression of THBS2 mRNA (PMID 27188386)
- [NOG protein co-treated with Panobinostat co-treated with the compound co-treated with 4-(5-benzo(1,3)dioxol-5-yl-4-pyridin-2-yl-1H-imidazol-2-yl)benzamide] results in increased expression of THRB mRNA (PMID 27188386)
- [NOG protein co-treated with Panobinostat co-treated with the compound co-treated with 4-(5-benzo(1,3)dioxol-5-yl-4-pyridin-2-yl-1H-imidazol-2-yl)benzamide] results in increased expression of TKTL1 mRNA (PMID 27188386)
- [NOG protein co-treated with Panobinostat co-treated with the compound co-treated with 4-(5-benzo(1,3)dioxol-5-yl-4-pyridin-2-yl-1H-imidazol-2-yl)benzamide] results in increased expression of TMC5 mRNA (PMID 27188386)
- [NOG protein co-treated with Panobinostat co-treated with the compound co-treated with 4-(5-benzo(1,3)dioxol-5-yl-4-pyridin-2-yl-1H-imidazol-2-yl)benzamide] results in increased expression of TMED5 mRNA (PMID 27188386)
- [NOG protein co-treated with Panobinostat co-treated with the compound co-treated with 4-(5-benzo(1,3)dioxol-5-yl-4-pyridin-2-yl-1H-imidazol-2-yl)benzamide] results in increased expression of TMEM125 mRNA (PMID 27188386)
- [NOG protein co-treated with Panobinostat co-treated with the compound co-treated with 4-(5-benzo(1,3)dioxol-5-yl-4-pyridin-2-yl-1H-imidazol-2-yl)benzamide] results in increased expression of TMEM144 mRNA (PMID 27188386)
- [NOG protein co-treated with Panobinostat co-treated with the compound co-treated with 4-(5-benzo(1,3)dioxol-5-yl-4-pyridin-2-yl-1H-imidazol-2-yl)benzamide] results in increased expression of TMEM154 mRNA (PMID 27188386)
- [NOG protein co-treated with Panobinostat co-treated with the compound co-treated with 4-(5-benzo(1,3)dioxol-5-yl-4-pyridin-2-yl-1H-imidazol-2-yl)benzamide] results in increased expression of TMEM30B mRNA (PMID 27188386)
- [NOG protein co-treated with Panobinostat co-treated with the compound co-treated with 4-(5-benzo(1,3)dioxol-5-yl-4-pyridin-2-yl-1H-imidazol-2-yl)benzamide] results in increased expression of TMEM64 mRNA (PMID 27188386)
- [NOG protein co-treated with Panobinostat co-treated with the compound co-treated with 4-(5-benzo(1,3)dioxol-5-yl-4-pyridin-2-yl-1H-imidazol-2-yl)benzamide] results in increased expression of TMOD2 mRNA (PMID 27188386)
- [NOG protein co-treated with Panobinostat co-treated with the compound co-treated with 4-(5-benzo(1,3)dioxol-5-yl-4-pyridin-2-yl-1H-imidazol-2-yl)benzamide] results in increased expression of TMPRSS11E mRNA (PMID 27188386)
- [NOG protein co-treated with Panobinostat co-treated with the compound co-treated with 4-(5-benzo(1,3)dioxol-5-yl-4-pyridin-2-yl-1H-imidazol-2-yl)benzamide] results in increased expression of TMT1A mRNA (PMID 27188386)
- [NOG protein co-treated with Panobinostat co-treated with the compound co-treated with 4-(5-benzo(1,3)dioxol-5-yl-4-pyridin-2-yl-1H-imidazol-2-yl)benzamide] results in increased expression of TNFRSF11B mRNA (PMID 27188386)
- [NOG protein co-treated with Panobinostat co-treated with the compound co-treated with 4-(5-benzo(1,3)dioxol-5-yl-4-pyridin-2-yl-1H-imidazol-2-yl)benzamide] results in increased expression of TNFRSF12A mRNA (PMID 27188386)
- [NOG protein co-treated with Panobinostat co-treated with the compound co-treated with 4-(5-benzo(1,3)dioxol-5-yl-4-pyridin-2-yl-1H-imidazol-2-yl)benzamide] results in increased expression of TNFSF11 mRNA (PMID 27188386)
- [NOG protein co-treated with Panobinostat co-treated with the compound co-treated with 4-(5-benzo(1,3)dioxol-5-yl-4-pyridin-2-yl-1H-imidazol-2-yl)benzamide] results in increased expression of TNFSF9 mRNA (PMID 27188386)
- [NOG protein co-treated with Panobinostat co-treated with the compound co-treated with 4-(5-benzo(1,3)dioxol-5-yl-4-pyridin-2-yl-1H-imidazol-2-yl)benzamide] results in increased expression of TNIK mRNA (PMID 27188386)
- [NOG protein co-treated with Panobinostat co-treated with the compound co-treated with 4-(5-benzo(1,3)dioxol-5-yl-4-pyridin-2-yl-1H-imidazol-2-yl)benzamide] results in increased expression of TNN mRNA (PMID 27188386)
- [NOG protein co-treated with Panobinostat co-treated with the compound co-treated with 4-(5-benzo(1,3)dioxol-5-yl-4-pyridin-2-yl-1H-imidazol-2-yl)benzamide] results in increased expression of TOX mRNA (PMID 27188386)
- [NOG protein co-treated with Panobinostat co-treated with the compound co-treated with 4-(5-benzo(1,3)dioxol-5-yl-4-pyridin-2-yl-1H-imidazol-2-yl)benzamide] results in increased expression of TPD52L1 mRNA (PMID 27188386)
- [NOG protein co-treated with Panobinostat co-treated with the compound co-treated with 4-(5-benzo(1,3)dioxol-5-yl-4-pyridin-2-yl-1H-imidazol-2-yl)benzamide] results in increased expression of TRABD2B mRNA (PMID 27188386)
- [NOG protein co-treated with Panobinostat co-treated with the compound co-treated with 4-(5-benzo(1,3)dioxol-5-yl-4-pyridin-2-yl-1H-imidazol-2-yl)benzamide] results in increased expression of TRIM14 mRNA (PMID 27188386)
- [NOG protein co-treated with Panobinostat co-treated with the compound co-treated with 4-(5-benzo(1,3)dioxol-5-yl-4-pyridin-2-yl-1H-imidazol-2-yl)benzamide] results in increased expression of TRIM38 mRNA (PMID 27188386)
- [NOG protein co-treated with Panobinostat co-treated with the compound co-treated with 4-(5-benzo(1,3)dioxol-5-yl-4-pyridin-2-yl-1H-imidazol-2-yl)benzamide] results in increased expression of TRIM69 mRNA (PMID 27188386)
- [NOG protein co-treated with Panobinostat co-treated with the compound co-treated with 4-(5-benzo(1,3)dioxol-5-yl-4-pyridin-2-yl-1H-imidazol-2-yl)benzamide] results in increased expression of TRIM6 mRNA (PMID 27188386)
- [NOG protein co-treated with Panobinostat co-treated with the compound co-treated with 4-(5-benzo(1,3)dioxol-5-yl-4-pyridin-2-yl-1H-imidazol-2-yl)benzamide] results in increased expression of TRIM9 mRNA (PMID 27188386)
- [NOG protein co-treated with Panobinostat co-treated with the compound co-treated with 4-(5-benzo(1,3)dioxol-5-yl-4-pyridin-2-yl-1H-imidazol-2-yl)benzamide] results in increased expression of TRNP1 mRNA (PMID 27188386)
- [NOG protein co-treated with Panobinostat co-treated with the compound co-treated with 4-(5-benzo(1,3)dioxol-5-yl-4-pyridin-2-yl-1H-imidazol-2-yl)benzamide] results in increased expression of TRPC6 mRNA (PMID 27188386)
- [NOG protein co-treated with Panobinostat co-treated with the compound co-treated with 4-(5-benzo(1,3)dioxol-5-yl-4-pyridin-2-yl-1H-imidazol-2-yl)benzamide] results in increased expression of TRPS1 mRNA (PMID 27188386)
- [NOG protein co-treated with Panobinostat co-treated with the compound co-treated with 4-(5-benzo(1,3)dioxol-5-yl-4-pyridin-2-yl-1H-imidazol-2-yl)benzamide] results in increased expression of TSPO mRNA (PMID 27188386)
- [NOG protein co-treated with Panobinostat co-treated with the compound co-treated with 4-(5-benzo(1,3)dioxol-5-yl-4-pyridin-2-yl-1H-imidazol-2-yl)benzamide] results in increased expression of TTC29 mRNA (PMID 27188386)
- [NOG protein co-treated with Panobinostat co-treated with the compound co-treated with 4-(5-benzo(1,3)dioxol-5-yl-4-pyridin-2-yl-1H-imidazol-2-yl)benzamide] results in increased expression of TUBB2A mRNA (PMID 27188386)
- [NOG protein co-treated with Panobinostat co-treated with the compound co-treated with 4-(5-benzo(1,3)dioxol-5-yl-4-pyridin-2-yl-1H-imidazol-2-yl)benzamide] results in increased expression of TWIST1 mRNA (PMID 27188386)
- [NOG protein co-treated with Panobinostat co-treated with the compound co-treated with 4-(5-benzo(1,3)dioxol-5-yl-4-pyridin-2-yl-1H-imidazol-2-yl)benzamide] results in increased expression of UGT2B28 mRNA (PMID 27188386)
- [NOG protein co-treated with Panobinostat co-treated with the compound co-treated with 4-(5-benzo(1,3)dioxol-5-yl-4-pyridin-2-yl-1H-imidazol-2-yl)benzamide] results in increased expression of UGT3A1 mRNA (PMID 27188386)
- [NOG protein co-treated with Panobinostat co-treated with the compound co-treated with 4-(5-benzo(1,3)dioxol-5-yl-4-pyridin-2-yl-1H-imidazol-2-yl)benzamide] results in increased expression of UGT8 mRNA (PMID 27188386)
- [NOG protein co-treated with Panobinostat co-treated with the compound co-treated with 4-(5-benzo(1,3)dioxol-5-yl-4-pyridin-2-yl-1H-imidazol-2-yl)benzamide] results in increased expression of UNC5C mRNA (PMID 27188386)
- [NOG protein co-treated with Panobinostat co-treated with the compound co-treated with 4-(5-benzo(1,3)dioxol-5-yl-4-pyridin-2-yl-1H-imidazol-2-yl)benzamide] results in increased expression of USP28 mRNA (PMID 27188386)
- [NOG protein co-treated with Panobinostat co-treated with the compound co-treated with 4-(5-benzo(1,3)dioxol-5-yl-4-pyridin-2-yl-1H-imidazol-2-yl)benzamide] results in increased expression of USP43 mRNA (PMID 27188386)
- [NOG protein co-treated with Panobinostat co-treated with the compound co-treated with 4-(5-benzo(1,3)dioxol-5-yl-4-pyridin-2-yl-1H-imidazol-2-yl)benzamide] results in increased expression of UTF1 mRNA (PMID 27188386)
- [NOG protein co-treated with Panobinostat co-treated with the compound co-treated with 4-(5-benzo(1,3)dioxol-5-yl-4-pyridin-2-yl-1H-imidazol-2-yl)benzamide] results in increased expression of VAMP7 mRNA (PMID 27188386)
- [NOG protein co-treated with Panobinostat co-treated with the compound co-treated with 4-(5-benzo(1,3)dioxol-5-yl-4-pyridin-2-yl-1H-imidazol-2-yl)benzamide] results in increased expression of VAMP8 mRNA (PMID 27188386)
- [NOG protein co-treated with Panobinostat co-treated with the compound co-treated with 4-(5-benzo(1,3)dioxol-5-yl-4-pyridin-2-yl-1H-imidazol-2-yl)benzamide] results in increased expression of VASH2 mRNA (PMID 27188386)
- [NOG protein co-treated with Panobinostat co-treated with the compound co-treated with 4-(5-benzo(1,3)dioxol-5-yl-4-pyridin-2-yl-1H-imidazol-2-yl)benzamide] results in increased expression of VENTX mRNA (PMID 27188386)
- [NOG protein co-treated with Panobinostat co-treated with the compound co-treated with 4-(5-benzo(1,3)dioxol-5-yl-4-pyridin-2-yl-1H-imidazol-2-yl)benzamide] results in increased expression of VEPH1 mRNA (PMID 27188386)
- [NOG protein co-treated with Panobinostat co-treated with the compound co-treated with 4-(5-benzo(1,3)dioxol-5-yl-4-pyridin-2-yl-1H-imidazol-2-yl)benzamide] results in increased expression of VGLL1 mRNA (PMID 27188386)
- [NOG protein co-treated with Panobinostat co-treated with the compound co-treated with 4-(5-benzo(1,3)dioxol-5-yl-4-pyridin-2-yl-1H-imidazol-2-yl)benzamide] results in increased expression of VGLL3 mRNA (PMID 27188386)
- [NOG protein co-treated with Panobinostat co-treated with the compound co-treated with 4-(5-benzo(1,3)dioxol-5-yl-4-pyridin-2-yl-1H-imidazol-2-yl)benzamide] results in increased expression of VHRT mRNA (PMID 27188386)
- [NOG protein co-treated with Panobinostat co-treated with the compound co-treated with 4-(5-benzo(1,3)dioxol-5-yl-4-pyridin-2-yl-1H-imidazol-2-yl)benzamide] results in increased expression of WDR72 mRNA (PMID 27188386)
- [NOG protein co-treated with Panobinostat co-treated with the compound co-treated with 4-(5-benzo(1,3)dioxol-5-yl-4-pyridin-2-yl-1H-imidazol-2-yl)benzamide] results in increased expression of WFDC2 mRNA (PMID 27188386)
- [NOG protein co-treated with Panobinostat co-treated with the compound co-treated with 4-(5-benzo(1,3)dioxol-5-yl-4-pyridin-2-yl-1H-imidazol-2-yl)benzamide] results in increased expression of WLS mRNA (PMID 27188386)
- [NOG protein co-treated with Panobinostat co-treated with the compound co-treated with 4-(5-benzo(1,3)dioxol-5-yl-4-pyridin-2-yl-1H-imidazol-2-yl)benzamide] results in increased expression of WNT10B mRNA (PMID 27188386)
- [NOG protein co-treated with Panobinostat co-treated with the compound co-treated with 4-(5-benzo(1,3)dioxol-5-yl-4-pyridin-2-yl-1H-imidazol-2-yl)benzamide] results in increased expression of WNT3 mRNA (PMID 27188386)
- [NOG protein co-treated with Panobinostat co-treated with the compound co-treated with 4-(5-benzo(1,3)dioxol-5-yl-4-pyridin-2-yl-1H-imidazol-2-yl)benzamide] results in increased expression of WNT4 mRNA (PMID 27188386)
- [NOG protein co-treated with Panobinostat co-treated with the compound co-treated with 4-(5-benzo(1,3)dioxol-5-yl-4-pyridin-2-yl-1H-imidazol-2-yl)benzamide] results in increased expression of WNT6 mRNA (PMID 27188386)
- [NOG protein co-treated with Panobinostat co-treated with the compound co-treated with 4-(5-benzo(1,3)dioxol-5-yl-4-pyridin-2-yl-1H-imidazol-2-yl)benzamide] results in increased expression of WNT8A mRNA (PMID 27188386)
- [NOG protein co-treated with Panobinostat co-treated with the compound co-treated with 4-(5-benzo(1,3)dioxol-5-yl-4-pyridin-2-yl-1H-imidazol-2-yl)benzamide] results in increased expression of WWC1 mRNA (PMID 27188386)
- [NOG protein co-treated with Panobinostat co-treated with the compound co-treated with 4-(5-benzo(1,3)dioxol-5-yl-4-pyridin-2-yl-1H-imidazol-2-yl)benzamide] results in increased expression of XKR4 mRNA (PMID 27188386)
- [NOG protein co-treated with Panobinostat co-treated with the compound co-treated with 4-(5-benzo(1,3)dioxol-5-yl-4-pyridin-2-yl-1H-imidazol-2-yl)benzamide] results in increased expression of XKRX mRNA (PMID 27188386)
- [NOG protein co-treated with Panobinostat co-treated with the compound co-treated with 4-(5-benzo(1,3)dioxol-5-yl-4-pyridin-2-yl-1H-imidazol-2-yl)benzamide] results in increased expression of YAP1 mRNA (PMID 27188386)
- [NOG protein co-treated with Panobinostat co-treated with the compound co-treated with 4-(5-benzo(1,3)dioxol-5-yl-4-pyridin-2-yl-1H-imidazol-2-yl)benzamide] results in increased expression of ZFP36L2 mRNA (PMID 27188386)
- [NOG protein co-treated with Panobinostat co-treated with the compound co-treated with 4-(5-benzo(1,3)dioxol-5-yl-4-pyridin-2-yl-1H-imidazol-2-yl)benzamide] results in increased expression of ZFP42 mRNA (PMID 27188386)
- [NOG protein co-treated with Panobinostat co-treated with the compound co-treated with 4-(5-benzo(1,3)dioxol-5-yl-4-pyridin-2-yl-1H-imidazol-2-yl)benzamide] results in increased expression of ZIC3 mRNA (PMID 27188386)
- [NOG protein co-treated with Panobinostat co-treated with the compound co-treated with 4-(5-benzo(1,3)dioxol-5-yl-4-pyridin-2-yl-1H-imidazol-2-yl)benzamide] results in increased expression of ZNF165 mRNA (PMID 27188386)
- [NOG protein co-treated with Panobinostat co-treated with the compound co-treated with 4-(5-benzo(1,3)dioxol-5-yl-4-pyridin-2-yl-1H-imidazol-2-yl)benzamide] results in increased expression of ZNF600 mRNA (PMID 27188386)
- [NOG protein co-treated with Panobinostat co-treated with the compound co-treated with 4-(5-benzo(1,3)dioxol-5-yl-4-pyridin-2-yl-1H-imidazol-2-yl)benzamide] results in increased expression of ZNF750 mRNA (PMID 27188386)
- [NOG protein co-treated with Panobinostat co-treated with the compound co-treated with 4-(5-benzo(1,3)dioxol-5-yl-4-pyridin-2-yl-1H-imidazol-2-yl)benzamide] results in increased expression of ZNF804A mRNA (PMID 27188386)
- [NOG protein co-treated with Panobinostat co-treated with the compound co-treated with 4-(5-benzo(1,3)dioxol-5-yl-4-pyridin-2-yl-1H-imidazol-2-yl)benzamide] results in increased expression of ZYG11A mRNA (PMID 27188386)
- [NOG protein co-treated with p-Chloromercuribenzoic Acid co-treated with the compound co-treated with 4-(5-benzo(1,3)dioxol-5-yl-4-pyridin-2-yl-1H-imidazol-2-yl)benzamide] affects the expression of ZBTB47 mRNA (PMID 27188386)
- [NOG protein co-treated with p-Chloromercuribenzoic Acid co-treated with the compound co-treated with 4-(5-benzo(1,3)dioxol-5-yl-4-pyridin-2-yl-1H-imidazol-2-yl)benzamide] results in decreased expression of NOL4 mRNA (PMID 27188386)
- [NOG protein co-treated with p-Chloromercuribenzoic Acid co-treated with the compound co-treated with 4-(5-benzo(1,3)dioxol-5-yl-4-pyridin-2-yl-1H-imidazol-2-yl)benzamide] results in decreased expression of NOS2 mRNA (PMID 27188386)
- [NOG protein co-treated with p-Chloromercuribenzoic Acid co-treated with the compound co-treated with 4-(5-benzo(1,3)dioxol-5-yl-4-pyridin-2-yl-1H-imidazol-2-yl)benzamide] results in decreased expression of NPHP4 mRNA (PMID 27188386)
- [NOG protein co-treated with p-Chloromercuribenzoic Acid co-treated with the compound co-treated with 4-(5-benzo(1,3)dioxol-5-yl-4-pyridin-2-yl-1H-imidazol-2-yl)benzamide] results in decreased expression of NPTX1 mRNA (PMID 27188386)
- [NOG protein co-treated with p-Chloromercuribenzoic Acid co-treated with the compound co-treated with 4-(5-benzo(1,3)dioxol-5-yl-4-pyridin-2-yl-1H-imidazol-2-yl)benzamide] results in decreased expression of NPY2R mRNA (PMID 27188386)
- [NOG protein co-treated with p-Chloromercuribenzoic Acid co-treated with the compound co-treated with 4-(5-benzo(1,3)dioxol-5-yl-4-pyridin-2-yl-1H-imidazol-2-yl)benzamide] results in decreased expression of NR2F1-AS1 mRNA (PMID 27188386)
- [NOG protein co-treated with p-Chloromercuribenzoic Acid co-treated with the compound co-treated with 4-(5-benzo(1,3)dioxol-5-yl-4-pyridin-2-yl-1H-imidazol-2-yl)benzamide] results in decreased expression of NR2F1 mRNA (PMID 27188386)
- [NOG protein co-treated with p-Chloromercuribenzoic Acid co-treated with the compound co-treated with 4-(5-benzo(1,3)dioxol-5-yl-4-pyridin-2-yl-1H-imidazol-2-yl)benzamide] results in decreased expression of NR2F2 mRNA (PMID 27188386)
- [NOG protein co-treated with p-Chloromercuribenzoic Acid co-treated with the compound co-treated with 4-(5-benzo(1,3)dioxol-5-yl-4-pyridin-2-yl-1H-imidazol-2-yl)benzamide] results in decreased expression of NRIP3 mRNA (PMID 27188386)
- [NOG protein co-treated with p-Chloromercuribenzoic Acid co-treated with the compound co-treated with 4-(5-benzo(1,3)dioxol-5-yl-4-pyridin-2-yl-1H-imidazol-2-yl)benzamide] results in decreased expression of NRXN3 mRNA (PMID 27188386)
- [NOG protein co-treated with p-Chloromercuribenzoic Acid co-treated with the compound co-treated with 4-(5-benzo(1,3)dioxol-5-yl-4-pyridin-2-yl-1H-imidazol-2-yl)benzamide] results in decreased expression of NSL1 mRNA (PMID 27188386)
- [NOG protein co-treated with p-Chloromercuribenzoic Acid co-treated with the compound co-treated with 4-(5-benzo(1,3)dioxol-5-yl-4-pyridin-2-yl-1H-imidazol-2-yl)benzamide] results in decreased expression of NTN4 mRNA (PMID 27188386)
- [NOG protein co-treated with p-Chloromercuribenzoic Acid co-treated with the compound co-treated with 4-(5-benzo(1,3)dioxol-5-yl-4-pyridin-2-yl-1H-imidazol-2-yl)benzamide] results in decreased expression of NUP160 mRNA (PMID 27188386)
- [NOG protein co-treated with p-Chloromercuribenzoic Acid co-treated with the compound co-treated with 4-(5-benzo(1,3)dioxol-5-yl-4-pyridin-2-yl-1H-imidazol-2-yl)benzamide] results in decreased expression of NUP62CL mRNA (PMID 27188386)
- [NOG protein co-treated with p-Chloromercuribenzoic Acid co-treated with the compound co-treated with 4-(5-benzo(1,3)dioxol-5-yl-4-pyridin-2-yl-1H-imidazol-2-yl)benzamide] results in decreased expression of OBSL1 mRNA (PMID 27188386)
- [NOG protein co-treated with p-Chloromercuribenzoic Acid co-treated with the compound co-treated with 4-(5-benzo(1,3)dioxol-5-yl-4-pyridin-2-yl-1H-imidazol-2-yl)benzamide] results in decreased expression of OPLAH mRNA (PMID 27188386)
- [NOG protein co-treated with p-Chloromercuribenzoic Acid co-treated with the compound co-treated with 4-(5-benzo(1,3)dioxol-5-yl-4-pyridin-2-yl-1H-imidazol-2-yl)benzamide] results in decreased expression of OSCP1 mRNA (PMID 27188386)
- [NOG protein co-treated with p-Chloromercuribenzoic Acid co-treated with the compound co-treated with 4-(5-benzo(1,3)dioxol-5-yl-4-pyridin-2-yl-1H-imidazol-2-yl)benzamide] results in decreased expression of PAPLN mRNA (PMID 27188386)

Compound: dorsomorphin (MeSH C516138)
